Organism: Clostridium botulinum (strain 657 / Type Ba4)

Sub-pathway: deamido-NAD(+) from nicotinate D-ribonucleotide
Step 1 of 1: Probable nicotinate-nucleotide adenylyltransferase, gene nadD (CLJ_B3241), UniProt C3L3J1, EC 2.7.7.18
  nicotinate beta-D-ribonucleotide + ATP + H(+) = deamido-NAD(+) + diphosphate [RHEA:22860]
  Function: Catalyzes the reversible adenylation of nicotinate mononucleotide (NaMN) to nicotinic acid adenine dinucleotide (NaAD).
  Evidence for the pathway: by sequence model

Pathway: NAD(+) biosynthesis (cofactor biosynthesis) in Clostridium botulinum (strain 657 / Type Ba4).
